Reaction: oxidized [electron-transfer flavoprotein] + 3-phenylpropanoate = reduced [electron-transfer flavoprotein] + (E)-cinnamate
Not balanced or not checked.
Compounds:
- oxidized [electron-transfer flavoprotein] (MNXM1090203; rheaG:10685)
- 3-phenylpropanoate (MNXM1403; chebi:51057), C9H9O2, charge -1, SMILES O=C([O-])CCC1=CC=CC=C1
- reduced [electron-transfer flavoprotein] (MNXM1090204; rheaG:10686)
- (E)-cinnamate (MNXM1371727; chebi:15669), C9H7O2, charge -1, SMILES O=C([O-])/C=C/C1=CC=CC=C1

The same reaction in each source database:
- Rhea: 3-phenylpropanoate + oxidized [electron-transfer flavoprotein] + H(+) = (E)-cinnamate + reduced [electron-transfer flavoprotein]

Names: 3-(aryl)acrylate reductase
EC numbers: 1.3.8.15 (3-(aryl)acrylate reductase)
Source identifiers: Rhea 59996
MetaNetX MNXR171416
